# FGF2
Organism: Homo sapiens

Complexes listed under this subunit:
- S100B x2, FGF2 x2 [PDB; PDB:2m49]
- FGF2 x2 [PDB; PDB:5x1o, PDB:8hue]
- FGF2 x4, FGFR2 x4 [PDB; PDB:1ev2, PDB:1ii4, PDB:1iil]